Insulin signalling and glucose transport in the ovary and ovarian function during the ovarian cycle
Insulin signalling and glucose transport in the ovary and ovarian function during the ovarian cycle. Joëlle Dupont, et al. Biochem J. 2016 Jun 1;473(11):1483-1501. PMC4888492, F1

Following phosphorylation, specific domains in these substrates interact with other proteins. One of the major complexes interacting with IRSs is PI3K, which is formed of two interacting proteins: a regulatory subunit (p85) and a catalytic subunit (p110). There are several isoforms of both subunits: p85α, p55α, p50α, p85β and p55γ for the regulatory subunit and p110α, β and δ for the catalytic subunit. The binding of the regulatory subunit to IRS forms an active heterodimer which phosphorylates membrane phosphatidylinositol residues in the 3′ position of PIP3 to form PDK1/2 (shown in blue). In turn, PDK1 phosphorylates (on threonine and serine residues) and thereby activates Akt/PKB (a serine/threonine kinase, with three isoforms). Downstream (orange boxes), Akt phosphorylates several kinases or transcription factors (some examples are shown) involved in most of the major metabolic effects of insulin: (i) glycogen synthesis through GSK3, which is inactivated by phosphorylation. The inactivation of GSK3 leads to the de-phosphorylation and activation of GS and hence to an acceleration of glycogen synthesis, (ii) inhibition of gluconeogenesis by turning off the PEPCK gene through inhibition of FOXO1 function (mainly in liver and adipose tissue), (iii) protein synthesis through mTOR and subsequent activation of p70S6K and 4EBP1 (eukaryotic translation initiation factor 4E-binding protein 1), (iv) the Akt pathway also stimulates cell growth and differentiation (not shown in the figure) and (v) exerts anti-apoptotic effects by phosphorylating the anti-apoptotic protein, Bad. The kinase, PI3K also activates aPKCs (atypical PKCs) (yellow boxes), which in concert with Akt (via AS160) exerts different effects according to the tissue: in muscle and adipocytes they initiate the translocation of intracellular GLUT4 on to the membrane and thereby stimulate glucose transport into the cell. Another important and well-documented signalling pathway is the Ras/ERK pathway (green boxes). The binding of Grb2 (growth factor receptor-bound protein 2) and Sos (son of sevenless) to tyrosine-phosphorylated IRS or Shc can also activate the small GTPase Ras cascade, Raf and ultimately ERK1 and ERK2 (green boxes). When activated, these serine kinases simulate protein synthesis through the activation of p90S6K and activate transcription factors and ultimately cell multiplication and differentiation. Some lipid phosphatases including PTEN and SHIP2 act on PIP3 to decrease or extinguish the insulin signal. Some of the insulin-stimulated serine kinases (aPKC, JNKs, p90RSK, ERKs and S6 kinase) may also exert negative effects on insulin sensitivity. Stimulatory connections are shown in black and inhibitory ones are shown in red.

Text mining of the figure suggests these Homo sapiens genes: CBL, FYN, PDK1, PDK2, IRS4, IRS1, GRB2, PTEN, AKT3, AKT1, FOXO1, TSC2, TSC1, BAD, IGFBP1, RPS6
